One subsystem of Koduru2022 - Leuconostoc mesenteroides subsp. mesenteroides ATCC 8293 (BioModels MODEL2311240001), a genome-scale metabolic model of Leuconostoc mesenteroides subsp. mesenteroides ATCC 8293: 6 reactions.

- 5.6 dTDP-L-rhamnose + 5.5 UDPglucose + UDPgalactose => 0.001 L. mesenteroides Carbohydrate + 5.6 deoxy thymidine diphosphate + 6.5 Uridine diphosphate in the cytoplasm. Total carbohydrate LME specific, no gene assigned.
- 0.12794 L-Alanyl-tRNA(Ala) + 0.05539 L-Arginyl-tRNA(Arg) + 0.029561 L-Asparaginyl-tRNA(Asn) + 0.029561 L-Aspartyl-tRNA(Asp) + 0.306 Adenosine triphosphate + 0.017097 L-Cysteinyl-tRNA(Cys) + 0.039547 L-Glutaminyl-tRNA(Gln) + 0.039547 L-Glutamyl-tRNA(Glu) + 0.094681 Glycyl-tRNA(Gly) + 3 Guanosine triphosphate + 3.306 Water + 0.040674 L-Histidyl-tRNA(His) + 0.049642 L-Isoleucyl-tRNA(Ile) + 0.069777 L-Leucyl-tRNA(Leu) + 0.15187 L-Lysine-tRNA (Lys) + 0.020282 L-Methionyl-tRNA (Met) + 0.050449 L-Phenylalanyl-tRNA(Phe) + 0.03509 L-Prolyl-tRNA(Pro) + 0.033266 L-Seryl-tRNA(Ser) + 0.036722 L-Threonyl-tRNA(Thr) + 0.010598 L-Tryptophanyl-tRNA(Trp) + 0.01986 L-Tyrosyl-tRNA(Tyr) + 0.048441 L-Valyl-tRNA(Val) => 0.001 L. mesenteroides Protein + 0.306 Adenosine diphosphate + 3 Guanosine diphosphate + 3.306 Proton + 3.306 Phosphate + 0.12794 tRNA(Ala) + 0.05539 tRNA(Arg) + 0.059122 tRNA(Asp) + 0.017097 tRNA(Cys) + 0.079094 tRNA (Glu) + 0.094681 tRNA(Gly) + 0.040674 tRNA(His) + 0.049642 tRNA(Ile) + 0.069777 tRNA(Leu) + 0.15187 tRNA(Lys) + 0.020282 tRNA(Met) + 0.050449 tRNA(Phe) + 0.03509 tRNA(Pro) + 0.033266 tRNA(Ser) + 0.036722 tRNA(Thr) + 0.010598 tRNA(Trp) + 0.01986 tRNA(Tyr) + 0.048441 tRNA(Val) in the cytoplasm. Protein synthesis LME, no gene assigned.
- 0.662 Adenosine triphosphate + 0.2 Cytidine triphosphate + 0.322 Guanosine triphosphate + 0.4 Water + 0.216 Uridine triphosphate => 0.001 L. mesenteroides RNA + 0.4 Adenosine diphosphate + 0.4 Proton + 0.4 Phosphate + Diphosphate in the cytoplasm. RNA Synthesis LME, no gene assigned.
- 1.372 Adenosine triphosphate + 0.311 Deoxy adenosine triphosphate + 0.189 Deoxy cytidine triphosphate + 0.189 Deoxy guanosine triphosphate + 0.311 Deoxy thymidine triphosphate + 1.372 Water => 0.001 L. mesenteroides Deoxyribonucleic acid + 1.372 Adenosine diphosphate + 1.372 Proton + 1.372 Phosphate + Diphosphate in the cytoplasm. DNA Synthesis LME, no gene assigned.
- 0.00064688 L. mesenteroides Cardiolipin + 6.545e-05 L. mesenteroides Lysophosphatidyl glycerol + 0.00028767 Phosphatidylglycerophosphate (Ecoli) => 0.001 L. mesenteroides Phosphalipid in the cytoplasm. Phoshpholipid synthesis LME, no gene assigned.
- 0.00088338 L. mesenteroides diglucosyl diacylglycerol + 0.00011662 L. meseneroides monoglucosyl diacylglycerol => 0.001 L. mesenteroides Glycolipid in the cytoplasm. Glycolipid synthesis LME, no gene assigned.

Subsystem: Biomass synthesis